nfil3-5 (ZFIN:ZDB-GENE-030131-7677)
Organism: Danio rerio
Type: Gene Ontology causal activity model

Annotated activities:
- nfil3-5 acts causally upstream of or within regulation of DNA-templated transcription [PMID 24423866]
- nfil3-5 acts causally upstream of or within circadian regulation of gene expression [PMID 24423866]
- nfil3-5 acts causally upstream of or within circadian rhythm [PMID 26278158]